Reactions recorded in ECMDB (Escherichia coli K-12 MG1655)

Taurine + Adenosine triphosphate + Water => Taurine + Adenosine diphosphate + Phosphate + Hydrogen ion + ADP (PW_RCT000166)
Cysteine-S-sulfate + Adenosine triphosphate + Water => Cysteine-S-sulfate + Adenosine diphosphate + Phosphate + Hydrogen ion + ADP (PW_RCT000167)
Homocarnosine + Adenosine triphosphate + Water => Homocarnosine + Adenosine diphosphate + Phosphate + Hydrogen ion + ADP (PW_RCT000168)
Cobinamide + Adenosine triphosphate + Water => Adenosine diphosphate + Phosphate + Hydrogen ion + Cobinamide + ADP (PW_RCT000169)
Cyanocobalamin + Adenosine triphosphate + Water => Adenosine diphosphate + Phosphate + Hydrogen ion + Cyanocobalamin + ADP (PW_RCT000170)
Mannitol + HPr - phosphorylated => Mannitol 1-phosphate + HPr (PW_RCT000171)
Trimethylamine N-Oxide + 3 Hydrogen ion + Menaquinol 8 + 2 Electron => Trimethylamine + Water + 2 Hydrogen ion + menaquinone-8 (PW_RCT000173)
Chorismate <=> Isochorismate (R01717; PMID 22102590, 21988831)
Hydrogen ion + Electron + 2 Hydrogen ion + menaquinone-8 => Menaquinol 8 + Hydrogen ion (PW_RCT000174)
Formic acid + menaquinone-8 + Electron + Hydrogen ion => Carbon dioxide + Hydrogen ion + Menaquinol 8 (PW_RCT000175)
Menaquinol 8 + Dimethyl sulfoxide + 2 Hydrogen ion + 2 Electron => menaquinone-8 + Dimethyl sulfide + Water + 2 Hydrogen ion (PW_RCT000176)
Myo-inositol hexakisphosphate + Water => 1-Myo-inositol 1,2,3,4,5-pentakisphosphate + Phosphate (PW_R005388)
Putrescine + Oxoglutaric acid <=> L-Glutamic acid + 1-Pyrroline + Water + L-Glutamate (PW_R005441)
2,3-Dihydroxyisovaleric acid <=> 2 a-Ketoisovaleric acid + Water (PW_R005525)
N-(5-phosphoribosyl)-anthranilate => 1-(2-Carboxyphenylamino)-1'-deoxyribulose-5'-phosphate (PW_R005355)
1-(2-Carboxyphenylamino)-1'-deoxyribulose-5'-phosphate + Hydrogen ion => Carbon dioxide + Water + (1S,2R)-1-C-(indol-3-yl)glycerol 3-phosphate (PW_R005357)
DG(17:0cycw7c/18:1(9Z)/0:0) + Cytidine triphosphate + Hydrogen ion => CDP-DG(17:0cycw7c/18:1(9Z)) + Pyrophosphate (PW_R005279)
2-Pyrocatechuic acid + Adenosine triphosphate + Hydrogen ion => (2,3-Dihydroxybenzoyl)adenylic acid + Pyrophosphate (PMID 22102590, 21988831)
2 DG(10:0(3-OH)/12:0(3-OH)/0:0) + Cytidine triphosphate + Hydrogen ion => 2 CDP-DG(10:0(3-OH)/12:0(3-OH)) + Pyrophosphate (PW_R005285)
2 DG(10:0(3-OH)/12:0/0:0) + Cytidine triphosphate + Hydrogen ion => 2 CDP-DG(10:0(3-OH)/12:0) + Pyrophosphate (PW_R005289)
2 DG(10:0(3-OH)/15:0cyclo/0:0) + Cytidine triphosphate + Hydrogen ion => 2 CDP-DG(10:0(3-OH)/15:0cyclo) + Pyrophosphate (PW_R005293)
2 DG(10:0(3-OH)/16:0/0:0) + Cytidine triphosphate + Hydrogen ion => 2 CDP-DG(10:0(3-OH)/16:0) + Pyrophosphate (PW_R005298)
2 DG(10:0(3-OH)/16:1(9Z)/0:0) + Cytidine triphosphate + Hydrogen ion => 2 CDP-DG(10:0(3-OH)/16:1(9Z)) + Pyrophosphate (PW_R005302)
2 DG(10:0(3-OH)/17:0cycw7c/0:0) + Cytidine triphosphate + Hydrogen ion => 2 CDP-DG(10:0(3-OH)/17:0cycw7c) + Pyrophosphate (PW_R005306)
1,2-Diacyl-sn-glycerol (ditetradecanoyl, n-C14:0) + Cytidine triphosphate + Hydrogen ion => CDP-1,2-ditetradecanoylglycerol + Pyrophosphate (PW_R005311)
2 DG(10:0(3-OH)/19:0cycv8c/0:0) + Cytidine triphosphate + Hydrogen ion => 2 CDP-DG(10:0(3-OH)/19:0cycv8c) + Pyrophosphate (PW_R005314)
2 DG(10:0(3-OH)/19:iso/0:0) + Cytidine triphosphate + Hydrogen ion => CDP-DG(10:0(3-OH)/19:iso) + Pyrophosphate (PW_R005319)
Water + Isochorismate <=> (2S,3S)-2,3-Dihydro-2,3-dihydroxybenzoate + Pyruvic acid (R03037; PMID 21988831)
2 DG(10:0/10:0(3-OH)/0:0) + Cytidine triphosphate + Hydrogen ion => 2 CDP-DG(10:0/10:0(3-OH)) + Pyrophosphate (PW_R005323)
2 DG(10:0/12:0(3-OH)/0:0) + Cytidine triphosphate + Hydrogen ion => 2 CDP-DG(10:0/12:0(3-OH)) + Pyrophosphate (PW_R005327)
DG(10:0/17:0cycw7c/0:0) + Cytidine triphosphate + Hydrogen ion => CDP-DG(10:0/17:0cycw7c) + Pyrophosphate (PW_R005331)
2 1,2-Diacyl-sn-glycerol (ditetradecanoyl, n-C14:0) + Cytidine triphosphate + Hydrogen ion => 2 CDP-1,2-ditetradecanoylglycerol + Pyrophosphate (PW_R005334)
2 DG(12:0(3-OH)/10:0/0:0) + Cytidine triphosphate + Hydrogen ion => 2 CDP-DG(12:0(3-OH)/10:0(3-OH)) + Pyrophosphate (PW_R005338)
2 DG(12:0(3-OH)/10:0/0:0) + Cytidine triphosphate + Hydrogen ion => 2 CDP-DG(12:0(3-OH)/10:0) + Pyrophosphate (PW_R005343)
DG(12:0(3-OH)/12:0(3-OH)/0:0) + Cytidine triphosphate + Hydrogen ion => CDP-DG(12:0(3-OH)/12:0(3-OH)) + Pyrophosphate (PW_R005347)
2 DG(12:0/12:0/0:0) + Cytidine triphosphate + Hydrogen ion => 2 CDP-1,2-didodecanoylglycerol + Pyrophosphate (PW_R005350)
DG(12:0(3-OH)/12:0/0:0) + Cytidine triphosphate + Hydrogen ion => CDP-DG(12:0(3-OH)/12:0) + Pyrophosphate (PW_R005356)
2 DG(12:0(3-OH)/14:0(3-OH)/0:0) + Cytidine triphosphate + Hydrogen ion => 2 CDP-DG(12:0(3-OH)/14:0(3-OH)) + Pyrophosphate (PW_R005361)
(2S,3S)-2,3-Dihydro-2,3-dihydroxybenzoate + NAD + 2,3-Dihydro-2,3-dihydroxybenzoic acid <=> 2-Pyrocatechuic acid + Hydrogen ion + NADH (R01505; PMID 21988831)
2 DG(12:0(3-OH)/14:0/0:0) + Cytidine triphosphate + Hydrogen ion => 2 CDP-DG(12:0(3-OH)/14:0) + Pyrophosphate (PW_R005366)
2 DG(12:0(3-OH)/15:0/0:0) + Cytidine triphosphate + Hydrogen ion => 2 CDP-DG(12:0(3-OH)/15:0) + Pyrophosphate (PW_R005370)
2 DG(12:0(3-OH)/15:0cyclo/0:0) + Cytidine triphosphate + Hydrogen ion => 2 CDP-DG(12:0(3-OH)/15:0cyclo) + Pyrophosphate (PW_R005374)
2 DG(12:0(3-OH)/17:0cycw7c/0:0) + Cytidine triphosphate + Hydrogen ion => 2 CDP-DG(12:0(3-OH)/17:0cycw7c) + Pyrophosphate (PW_R005378)
DG(12:0(3-OH)/17:0cycw7c/0:0) + Cytidine triphosphate + Hydrogen ion => CDP-DG(12:0(3-OH)/17:0cycw7c) + Pyrophosphate (PW_R005383)
2 DG(12:0(3-OH)/18:1(9Z)/0:0) + Cytidine triphosphate + Hydrogen ion => 2 CDP-DG(12:0(3-OH)/18:1(9Z)) + Pyrophosphate (PW_R005387)
2 DG(12:0(3-OH)/19:0cycv8c/0:0) + Cytidine triphosphate + Hydrogen ion => 2 CDP-DG(12:0(3-OH)/19:0cycv8c) + Pyrophosphate (PW_R005392)
2 DG(12:0(3-OH)/19:iso/0:0) + Cytidine triphosphate + Hydrogen ion => 2 CDP-DG(12:0(3-OH)/19:iso) + Pyrophosphate (PW_R005396)
2 DG(12:0/10:0(3-OH)/0:0) + Cytidine triphosphate + Hydrogen ion => 2 CDP-DG(12:0/10:0(3-OH)) + Pyrophosphate (PW_R005400)
DG(12:0/12:0(3-OH)/0:0) + Cytidine triphosphate + Hydrogen ion => CDP-DG(12:0/12:0(3-OH)) + Pyrophosphate (PW_R005404)
periplasmic disulfide isomerase/thiol-disulphide oxidase (oxidized) + 2 Glutathione => periplasmic disulfide isomerase/thiol-disulphide oxidase (reduced) + Glutathione disulfide (PMID 21988831)
2 DG(12:0/14:0(3-OH)/0:0) + Cytidine triphosphate + Hydrogen ion => 2 CDP-DG(12:0/14:0(3-OH)) + Pyrophosphate (PW_R005411)
DG(12:0/17:0cycw7c/0:0) + Cytidine triphosphate + Hydrogen ion => CDP-DG(12:0/17:0cycw7c) + Pyrophosphate (PW_R005417)
2 DG(12:0/19:iso/0:0) + Cytidine triphosphate + Hydrogen ion => 2 CDP-DG(12:0/19:iso) + Pyrophosphate (PW_R005421)
2 DG(14:0(3-OH)/12:0(3-OH)/0:0) + Cytidine triphosphate + Hydrogen ion => 2 CDP-DG(14:0(3-OH)/12:0(3-OH)) + Pyrophosphate (PW_R005425)
2 DG(14:0(3-OH)/12:0/0:0) + Cytidine triphosphate + Hydrogen ion => 2 CDP-DG(14:0(3-OH)/12:0) + Pyrophosphate (PW_R005429)
DG(14:0(3-OH)/14:0(3-OH)/0:0) + Cytidine triphosphate + Hydrogen ion => CDP-DG(14:0(3-OH)/14:0(3-OH)) + Pyrophosphate (PW_R005433)
DG(14:0(3-OH)/14:0/0:0) + Cytidine triphosphate + Hydrogen ion => CDP-DG(14:0(3-OH)/14:0) + Pyrophosphate (PW_R005437)
DG(14:0(3-OH)/16:0/0:0) + Cytidine triphosphate + Hydrogen ion => CDP-DG(14:0(3-OH)/16:0) + Pyrophosphate (PW_R005442)
2 DG(14:0(3-OH)/16:1(9Z)/0:0) + Cytidine triphosphate + Hydrogen ion => 2 CDP-DG(14:0(3-OH)/16:1(9Z)) + Pyrophosphate (PW_R005446)
2 DG(14:0(3-OH)/17:0cycw7c/0:0) + Cytidine triphosphate + Hydrogen ion => 2 CDP-DG(14:0(3-OH)/17:0cycw7c) + Pyrophosphate (PW_R005454)